Insulin synthesis and secretion in the islet Beta-cell and its control by mirNas
MicroRNA-mediated regulation of glucose and lipid metabolism. Pamela Agbu, et al. Nat Rev Mol Cell Biol. ;22(6):425-438. PMC8853826, F1

The influx of glucose and its effects on synthesis and secretion of insulin in pancreatic β-cells. Numbers 1–9 refer to the different steps of insulin release. Glucose enters the cell via the transporter GLUT2 (1). It is then metabolized via glycolysis in the cytosol and the tricarboxylic acid (TCA) cycle in mitochondria to generate ATP (2). This increases the ratio of ATP to ADP in the cell (3). A K+ ion channel senses the elevated ATP/ADP ratio and closes (4), resulting in plasma membrane depolarization (5). This is sensed by a voltage-gated calcium channel, which opens, leading to Ca2+ influx (6). Elevation of calcium level triggers rearrangement of the actin cytoskeleton and docking of insulin secretory granules to the plasma membrane, leading to their fusion and release. In parallel, ERK senses the high ATP/ADP ratio and activates the transcription factor NEUROD1 to potentiate insulin gene transcription (8). Following the first phase of insulin release is a second, more sustained phase, which involves substantial cytoskeletal rearrangements and long-range transport of insulin vesicles from intracellular stores to the plasma membrane. Binding of glucagon-like peptide 1 (GLP1) to GLP1R augments these processes via the cAMP–protein kinase A signal transduction pathway (9). MicroRNAs (miRNAs) expressed in β-cells that are implicated in regulating insulin are mostly involved in antagonizing the various steps in the synthesis and release of insulin. They attenuate GLP1 signal transduction, inhibit insulin gene transcription, reduce calcium influx to the cytosol and lower secretory granule docking and release. However, a small subset of miRNAs have also been shown to promote insulin synthesis. AC, adenylyl cyclase.

Candidate Homo sapiens genes, from OCR of the figure and alias matching: MIR802, RYR1, NEUROD1, PAX6
Candidate Mus musculus genes, from OCR of the figure and alias matching: ao, Ryr1, Neurod1, Pax6
